C1orf174 (chromosome 1 open reading frame 174)
Signalling relations curated in SPIKE. Organism: Homo sapiens.

- Interacts with: KAT5 (Y2H) [PMID 16169070, 17145710]; COPS6 (Y2H) [PMID 16169070, 17145710]; GOLM1 (Y2H) [PMID 16169070, 17145710]; EEF1G (Y2H) [PMID 16169070, 17145710]